Pathway figure: Curcumin modulates cancer progression by controlling diverse signal transduction pathways
Paper: Potential Mechanisms of Action of Curcumin for Cancer Prevention: Focus on Cellular Signaling Pathways and miRNAs. Man Wang, et al. Int J Biol Sci. 2019;15(6):1200-1214. PMC6567807, F1
Possible Homo sapiens genes, matched automatically to the figure's text: STAT3, GSK3B, BID, CTNNB1, XIAP, MTOR, BAD, BAX, UNK

Caption: Curcumin modulates cancer progression by controlling diverse signal transduction pathways. Attachment of ligands (e.g., growth factors and cytokines) to their corresponding receptors induces the activation of downstream signaling pathways, such as PI3K/Akt, JAK/STAT, and MAPK pathways. These pathways play an important role in cell survival, proliferation, apoptosis, angiogenesis, invasion and metastasis. Curcumin can orchestrate these three pathways and thus serves a pivotal role in cancer progression. Akt activation restrains the p53 signaling and Bad-mediated apoptotic pathway contributing to cancer cell survival. Akt also initiates the NF-ĸB signaling pathway. NF-ĸB favors the expression of anti-apoptotic proteins Bcl-2 and Bcl-xL, thereby leading to the inhibition of cancer cell apoptosis. Curcumin acts as an inhibitor of NF-ĸB and functions in activating the caspase cascade. Therefore, curcumin facilitates cancer cell apoptosis. Wnt binds to Frizzled receptor to trigger the canonical Wnt pathway. In the absence of Wnt signaling, GSK3-β induces the phosphorylation of β-catenin and results in its degradation. Wnt binding to its receptor can inhibit the activation of GSK3-β, thus allowing stabilization and accumulation of β-catenin in the cytoplasm. Accumulated β-catenin eventually translocates into the nucleus and induces the expression of multiple oncogenes and EMT-inducing transcription factors. Curcumin is capable of repressing the EMT process in cancer cells through inactivation of the Wnt/β-catenin signaling. FasL, Fas ligand; Bid, BH3-interacting domain death agonist; tBid, truncated Bid; Bcl-2, B-cell lymphoma-2; Bax, Bcl-2-associated X protein; Bad, Bcl-2-associated death promoter; Bcl-xL, B-cell lymphoma-extra-large; XIAP, X-linked inhibitor of apoptosis protein; PI3K, phosphoinositide 3-kinase; Akt, protein kinase B; NF-ĸB, nuclear factor-ĸB; mTOR, mammalian target of rapamycin; JAK, Janus kinase; STAT, signal transducer and activator of transcription; MEK, mitogen-activated protein kinase kinase; MEKK, MEK kinase; ROS, reactive oxygen species; ASK1, apoptosis signal-regulating kinase 1; JNK, c-Jun N-terminal kinase; ERK, extracellular signal-regulated kinase; GSK-3β, glycogen synthase kinase-3β.
